# Formylmethanofuran
KEGG compound C21629

## Properties
* Formula: C25H31N4O9R

## Reactions
* Formylmethanofuran + 2 Oxidized ferredoxin + H2O <=> Methanofuran + 2 Reduced ferredoxin + CO2 + 2 H+ (R11743, EC 1.2.7.12)

## Comment
* Generic compound in reaction hierarchy

## Cross-references
* PubChem: 340650292
